Alpha/beta interferon
Organism: Homo sapiens
Source: UniProt family, family

Members (16):
IFNA10, IFNA13, IFNA14, IFNA16, IFNA17, IFNA2, IFNA21, IFNA4, IFNA5, IFNA6, IFNA7, IFNA8, IFNB1, IFNE, IFNK, IFNW1